glutamine-dependent amidotransferase
KEGG ortholog K24327
Symbol: wbpS
EC: 6.3.5.-

[Reactions catalysed]
- UDP-N-acetyl-D-galactosaminuronic acid + ATP + L-Glutamine + H2O <=> UDP-2-acetamido-2-deoxy-alpha-D-galacturonamide + AMP + L-Glutamate + Diphosphate (R12590)

[Pathways]
- O-Antigen nucleotide sugar biosynthesis (map00541)
- Metabolic pathways (map01100)
- Biosynthesis of nucleotide sugars (map01250)

[Cross-references]
- COG: COG0367

[References]
- Belanger M et al. Functional analysis of genes responsible for the synthesis of the B-band O antigen of Pseudomonas aeruginosa serotype O6 lipopolysaccharide. Microbiology 145 ( Pt 12):3505-21 (1999) doi:10.1099/00221287-145-12-3505
